Ligand: ML252
Type: synthetic organic

Targets:
- Kv7.1 [KCNQ1] (inhibitor; pIC50 5.5; human; PMID 9767160)
- Kv7.2 [KCNQ2] (inhibitor; pIC50 7.2; human; PMID 22793372)
- Kv7.4 [KCNQ4] (inhibitor; pIC50 6.7; human; PMID 22793372)